glycine hydroxymethyltransferase
Rhea reaction RHEA:19625

Enzyme classification: EC 2.1.2.1, glycine hydroxymethyltransferase; EC 4.1.2.48, low-specificity L-threonine aldolase; EC 4.1.2.5, L-threonine aldolase
Equation: L-threonine = acetaldehyde + glycine
Left side:
- L-threonine [L-threonine zwitterion]: CHEBI:57926; formula C4H9NO3, charge 0; SMILES C[C@@H](O)[C@H]([NH3+])C(=O)[O-]
Right side:
- acetaldehyde: CHEBI:15343; formula C2H4O, charge 0; SMILES CC=O
- glycine [glycine zwitterion]: CHEBI:57305; formula C2H5NO2, charge 0; SMILES [NH3+]CC(=O)[O-]
Reaction SMILES (left to right): C[C@@H](O)[C@H]([NH3+])C(=O)[O-]>>[H]C(C)=O.[NH3+]CC(=O)[O-]
Status: approved, chemically balanced.
Gene Ontology function: GO:0004793 threonine aldolase activity
Cross-references: EcoCyc THREONINE-ALDOLASE-RXN; MetaCyc THREONINE-ALDOLASE-RXN; KEGG R00751

Enzymes curated in Swiss-Prot (17 proteins, 16 organisms):
- Arabidopsis thaliana (Mouse-ear cress): THA1, Low-specificity L-threonine aldolase 1 (Q8RXU4; physiological direction left-to-right; experimental; PMID:15255874); THA2, Probable low-specificity L-threonine aldolase 2 (Q9FPH3; physiological direction left-to-right; experimental; PMID:17172352)
- Escherichia coli (strain K12): ltaE, Low specificity L-threonine aldolase (P75823; experimental; PMID:9692922)
- Homo sapiens (Human): SHMT1, Serine hydroxymethyltransferase, cytosolic (P34896; physiological direction left-to-right; experimental; PMID:38615009)
- Oryctolagus cuniculus (Rabbit): SHMT1, Serine hydroxymethyltransferase, cytosolic (P07511; physiological direction left-to-right; experimental; PMID:5699057)
- Saccharomyces cerevisiae (strain ATCC 204508 / S288c) (Baker's yeast): GLY1, Low specificity L-threonine aldolase (P37303; experimental; PMID:9151955)
- Bos taurus (Bovine): SHMT1, Serine hydroxymethyltransferase, cytosolic (Q5E9P9; physiological direction left-to-right; by similarity)
- Candida albicans (Yeast): GLY1, Low-specificity L-threonine aldolase (O13427)
- Eremothecium gossypii (strain ATCC 10895 / CBS 109.51 / FGSC 9923 / NRRL Y-1056) (Yeast) (Ashbya gossypii): GLY1, Low-specificity L-threonine aldolase (O74267)
- Escherichia coli O157:H7: ltaE, Low specificity L-threonine aldolase (P58319)
- Hydrogenobacter thermophilus (strain DSM 6534 / IAM 12695 / TK-6): glyA, Serine hydroxymethyltransferase (D3DKC4)
- Mus musculus (Mouse): Shmt1, Serine hydroxymethyltransferase, cytosolic (P50431; physiological direction left-to-right; by similarity)
- Ovis aries (Sheep): SHMT1, Serine hydroxymethyltransferase, cytosolic (P35623; physiological direction left-to-right; by similarity)
- Pongo abelii (Sumatran orangutan) (Pongo pygmaeus abelii): SHMT1, Serine hydroxymethyltransferase, cytosolic (Q5RFK5; physiological direction left-to-right; by similarity)
- Pseudomonas aeruginosa (strain ATCC 15692 / DSM 22644 / CIP 104116 / JCM 14847 / LMG 12228 / 1C / PRS 101 / PAO1): ltaE, Low specificity L-threonine aldolase (Q9HTF1)
- Pseudomonas sp. (strain NCIMB 10558): ltaE, Low specificity L-threonine aldolase (O50584)
- Schizosaccharomyces pombe (strain 972 / ATCC 24843) (Fission yeast): gly1, Probable low-specificity L-threonine aldolase (O13940)

Literature: PMID:9692922, PMID:9151955, PMID:38615009
